Antagonism, Thyroid Receptor leads to Reduced levels of BDNF
Key event relationship 3655, AOP-Wiki
Upstream event: Antagonism, Thyroid Receptor
Downstream event: Reduced levels of BDNF

Part of:
- Decreased thyroid hormone levels in the brain regulated via transport, metabolism and TR activation leading to decreased cognition and motor function (AOP 610)